Enzyme: tetracenomycin A2 monooxygenase-dioxygenase
EC 1.14.13.200
Class: Oxidoreductases > Acting on paired donors, with incorporation or reduction of molecular oxygen > With NADH or NADPH as one donor, and incorporation of one atom of oxygen into the other donor
Systematic name: tetracenomycin A2,NADPH:oxygen oxidoreductase (tetracenomycin-C-forming)
Also called: TcmG; ElmG; tetracenomycin A2,NAD(P)H:O2 oxidoreductase (tetracenomycin C forming)

## Reaction
tetracenomycin A2 + 2 O2 + 2 NADPH + 2 H+ = tetracenomycin C + 2 NADP+ + H2O

## Reactions in KEGG
Tetracenomycin B2 + 2 Oxygen + H2O + 2 NADPH + 2 H+ <=> 8-Demethyltetracenomycin C + 2 NADP+ + 2 H2O (R10954)
Tetracenomycin A2 + 2 Oxygen + H2O + 2 NADPH + 2 H+ <=> Tetracenomycin C + 2 NADP+ + 2 H2O (R06704)

## Substrates
tetracenomycin A2; O2; NADPH; H+

## Products
tetracenomycin C; NADP+; H2O

## Pathways
Biosynthesis of type II polyketide products (map01057)
Metabolic pathways (map01100)
Biosynthesis of secondary metabolites (map01110)

## Comment
Isolated from the bacterium Streptomyces glaucescens. The enzyme was also isolated from the bacterium Streptomyces olivaceus, where it acts on 8-demethyltetracenomycin A2 (tetracenomycin B2) as part of elloramycin biosynthesis. The reaction involves a monooxygenase reaction which is followed by a dioxygenase reaction giving a gem-diol and an epoxide. Water opens the epoxide giving two hydroxy groups. The gem-diol eliminates water to give a ketone which is then reduced to a hydroxy group.

## Orthologs
tetracenomycin A2 monooxygenase-dioxygenase (tcmG, elmG, K15972)

## History
EC 1.14.13.200 created 2014

## References
Shen B and Hutchinson CR. Triple hydroxylation of tetracenomycin A2 to tetracenomycin C in Streptomyces glaucescens. Overexpression of the tcmG gene in Streptomyces lividans and characterization of the tetracenomycin A2 oxygenase. J Biol Chem 269:30726-33 (1994) PMID:7982994
Rafanan ER Jr et al. Triple hydroxylation of tetracenomycin A2 to tetracenomycin C involving two molecules of O(2) and one molecule of H(2)O. Org Lett 2:3225-7 (2000) PMID:11009387
Beynon J et al. Crystallization and preliminary X-ray analysis of tetracenomycin A2 oxygenase: a flavoprotein hydroxylase involved in polyketide biosynthesis. Acta Crystallogr D Biol Crystallogr 56:1647-51 (2000) PMID:11092935
